Pathway: L-methionine biosynthesis via salvage pathway
Organism: Desulfitobacterium hafniense (strain DSM 10664 / DCB-2)

Class: Amino-acid biosynthesis

Sub-pathway: L-methionine from S-methyl-5-thio-alpha-D-ribose 1-phosphate
Step 1 of 6: Methylthioribose-1-phosphate isomerase, gene mtnA (Dhaf_3765), UniProt B8FRM1, EC 5.3.1.23
  5-(methylsulfanyl)-alpha-D-ribose 1-phosphate = 5-(methylsulfanyl)-D-ribulose 1-phosphate [RHEA:19989]
  Evidence for the pathway: by sequence model
